Relations of Homo sapiens ENO3 in HumanCyc, through Pathway Commons
The pairs below are inferred automatically from reactions and complexes. Any citations are for those, not for the pair itself.

ENO3 catalyses a step that follows the step catalysed by MINPP1 [PMID 11506403, 18413611].
ENO3 catalyses a step that precedes the step catalysed by NANS [PMID 5939, 2462567, 3208766, 3529090, 4413246, 6626557 and 3 more].